Koduru2022 - Lactobacillus salivarius ATCC 11741 (BioModels MODEL2210190008): Other amino acid metabolism
Organism: Ligilactobacillus salivarius DSM 20555 = ATCC 11741
6 reactions and 5 genes.

1. alanine racemase (ALAR), EC 5.1.1.1
   L-Alanine ⇌ D-Alanine  (cytoplasm)
   Genes: COBRAProtein57

2. D alanine D alanine ligase reversible (ALAALAr), EC 6.3.2.4
   2 D-Alanine + ATP ⇌ ADP + D-Alanyl-D-alanine + H+ + Phosphate  (cytoplasm)
   Genes: COBRAProtein56

3. D-alanine-D-lactate ligase (reversible) (ALALAC), EC 6.1.2.1
   D-Alanine + ATP + D-Lactate ⇌ ADP + D-Alanyl-D-lactate + Phosphate  (cytoplasm)
   Genes: COBRAProtein56

4. glutamate racemase (GLUR), EC 5.1.1.3
   D-Glutamate ⇌ L-Glutamate  (cytoplasm)
   Genes: COBRAProtein249

5. UDP-N-acetylmuramoyl-L-alanine synthetase (UAMAS), EC 6.3.2.8
   L-Alanine + ATP + UDP-N-acetylmuramate → ADP + H+ + Phosphate + UDP-N-acetylmuramoyl-L-alanine  (cytoplasm)
   Genes: COBRAProtein475

6. UDP-N-acetylmuramoyl-L-alanyl-D-glutamate synthetase (UAMAGS), EC 6.3.2.9
   ATP + D-Glutamate + UDP-N-acetylmuramoyl-L-alanine → ADP + H+ + Phosphate + UDP-N-acetylmuramoyl-L-alanyl-D-glutamate  (cytoplasm)
   Genes: COBRAProtein474